MNXR200681: reaction in the MetaNetX namespace

Reaction: microcin c (MNXM738897) [side 1] = microcin c (MNXM738897) [side 2]
Mass and charge balanced. Transport between compartments.
Compounds:
- microcin c (MNXM738897; chebi:82754), C42H69N18O18PS, charge 0, SMILES CSCC[C@H](NC=O)C(=O)N[C@@H](CCCNC(=N)N)C(=O)N[C@H](C(=O)NCC(=O)N[C@@H](CC(N)=O)C(=O)N[C@@H](C)C(=O)N[C@@H](CC(=O)O)C(=O)NP(=O)(OCCCN)OC[C@H]1O[C@@H](N2C=NC3=C2N=CN=C3N)[C@H](O)[C@@H]1O)[C@@H](C)O

The same reaction in each source database:
- MetaCyc TRANS-RXN-1532: microcin C [inside] => microcin C [outside]
